alpha-N-Acetylneuraminyl-2,3-beta-D-galactosyl-1,3-N-acetyl-D- galactosaminyl-R (cpd02970) in ModelSEED biochemistry

formula C25H40N2O19R, charge -1, mass 673.0; SMILES *O[C@@H]1O[C@H](CO)[C@H](O)[C@H](O[C@@H]2O[C@H](CO)[C@H](O)[C@H](O[C@]3(C(=O)[O-])C[C@H](O)[C@@H](NC(C)=O)[C@H]([C@H](O)[C@H](O)CO)O3)[C@H]2O)[C@H]1NC(C)=O

Synonyms: N-Acetyl-alpha-neuraminyl-(2->3)-beta-D-galactosyl-(1->3)-N-acetyl- D-galactosaminyl-R; N-Acetyl-alpha-neuraminyl-(2->3)-beta-D-galactosyl-(1->3)-N-acetyl-D-galactosaminyl-R; alpha-N-Acetylneuraminyl-2,3-beta-D-galactosyl-1,3-N-acetyl-D-galactosaminyl-R; an N-acetyl-alpha-neuraminyl-(2->3)-beta-D-galactosyl-(1->3)-N-acetyl-beta-D-galactosaminyl derivative

KEGG C04885; ChEBI 136589

Formed in:
- CMP-N-acetylneuraminate + beta-Gal-13-beta-GalNac-R <=> CMP + H+ + alpha-N-Acetylneuraminyl-2,3-beta-D-galactosyl-1,3-N-acetyl-D- galactosaminyl-R (rxn53308)
Consumed in:
- CMP-N-acetylneuraminate + alpha-N-Acetylneuraminyl-2,3-beta-D-galactosyl-1,3-N-acetyl-D- galactosaminyl-R <=> CMP + H+ + alpha-N-Acetylneuraminyl-2,3-beta-D-galactose-1,3-(alpha-N- acetylneuraminyl-2,6)-N-acetyl-D-galactosaminyl-R (rxn03170, EC 2.4.99.7)
- CMP-N-acetylneuraminate + alpha-N-Acetylneuraminyl-2,3-beta-D-galactosyl-1,3-N-acetyl-D- galactosaminyl-R <=> CMP + H+ + an alpha-Neu5Ac-(2->3)-beta-D-Gal-(1->3)-[alpha-Neu5Ac-(2->6)]-beta-D-GlcNAc-R (rxn55615)